EC 2.5.1.91: all-trans-decaprenyl-diphosphate synthase (BRENDA) (part 1 of 2)
Reaction: (2E,6E)-farnesyl diphosphate + 7 isopentenyl diphosphate = 7 diphosphate + all-trans-decaprenyl diphosphate
Class: Transferases > Transferring alkyl or aryl groups, other than methyl groups > Transferring alkyl or aryl groups, other than methyl groups (only sub-subclass identified to date)
Synonyms: AgDPPS, D-less polyprenyl diphosphate synthase, Ddps, ddsa, DdsA protein, decaprenyl diphosphate synthase, decaprenyl diphosphate synthase 1, decaprenyl diphosphate synthase 2, decaprenyl diphosphate synthase gene, decaprenyl-PP synthase, DecPP synthase, decraprenyl diphosphate synthase, DLP1, Dps, DPS1, Rsdds
BRENDA pathways: isoprenoid biosynthesis
KEGG pathways: Biosynthesis of secondary metabolites; Terpenoid backbone biosynthesis
MetaCyc pathways: all-trans-decaprenyl diphosphate biosynthesis; ubiquinol-10 biosynthesis (late decarboxylation)

Protein:
- Agrobacterium tumefaciens, Mycobacterium tuberculosis, Gluconobacter oxydans, Sus scrofa, Paracoccus denitrificans, Solanum lycopersicum [Seo 2007, Kaur 2004, Choi 2009, Liu 2007, Ishii 1983, Takahashi 2003, Ishii 1985, Choe 2009, Jones 2013]
- ddsA (O82832); Gluconobacter oxydans [Park 2005, Takahashi 2010, Okada 1998, Takahashi 2006]
- dlp1 (O13851), dps1 (O43091) (dlp1 (O13851): gene DLP1; dps1 (O43091): gene DPS1; dps1 (O43091), dlp1 (O13851): O43091: subunit 1 (DSP1), O13851: subunit 2 (DLP1)); Schizosaccharomyces pombe [Saiki 2003]
- dps (Q4PJW6); Agrobacterium tumefaciens, Agrobacterium tumefaciens LBA4404 [Zhang 2007]
- dps1 (O43091); Schizosaccharomyces pombe [Cui 2010]
- dps1 (O43091), dlp1 (O13851) (dps1 (O43091): subunit DPS1; dps1 (O43091), dlp1 (O13851): O43091: subunit 1 (DSP1), O13851: subunit 2 (DLP1)); Schizosaccharomyces pombe [Suzuki 1997]
- M9VRD0, M9VU49 (M9VRD0: gene AgDPPS2 encoding subunit 2; M9VU49: gene AgDPPS1 encoding subunit 1); Aphis gossypii [Zhang 2013]
- PDSS1 (Q5T2R2), PDSS2 (Q86YH6) (PDSS1 (Q5T2R2): subunit DPS1; PDSS1 (Q5T2R2): and Q86YH6 Q5T2R2: subunit 1 (DPS1) and Q86YH6: subunit 2 (DLP1/PDSS2); PDSS2 (Q86YH6): subunit DLP1); Homo sapiens [Saiki 2005]
- PDSS1 (Q5T2R2), PDSS2 (Q86YH6) (Q5T2R2: subunit 1 (DPS1) and Q86YH6: subunit 2 (DLP1/PDSS2)); Homo sapiens [Lopez 2006]
- Q07D00; Rhodobacter capsulatus, Rhodobacter capsulatus B10 [Liu 2006]
- Q5I7E1; Cereibacter sphaeroides [Zahiri 2006]
- Q5QKG1; Agrobacterium tumefaciens [Lee 2004]

Natural substrates and products:
- (2E,6E)-farnesyl diphosphate + 7 isopentenyl diphosphate -> 7 diphosphate + all-trans-decaprenyl diphosphate; Aphis gossypii [Zhang 2013]
- (2E,6E)-farnesyl diphosphate + 7 isopentenyl diphosphate -> 7 diphosphate + all-trans-decaprenyl diphosphate (key enzyme in synthesis of the decaprenyl tail in coenzyme Q10); Gluconobacter oxydans [Park 2005]
- (2E,6E)-farnesyl diphosphate + 7 isopentenyl diphosphate -> 7 diphosphate + all-trans-decaprenyl diphosphate (the enzyme catalyzes the consecutive condensation of isopentenyl diphosphate with allylic diphosphates to produce decaprenyl diphosphate, which is used for the side chain of ubiquinone Q10); Gluconobacter oxydans [Okada 1998]

Substrates and products:
- catalyzes the addition of isopentenyl diphosphate to dimethyl allyl diphosphate, geranyl diphosphate, (2E,6E)-farnesyl diphosphate, and (2E,6E,10E)-geranylgeranyl diphosphate as priming substrates; Cereibacter sphaeroides [Zahiri 2006]
- no activity with dimethylallyl diphosphate; Aphis gossypii [Zhang 2013]
- no substrate: dimethylallyl diphosphate; Paracoccus denitrificans [Ishii 1985]
- no substrate: geranyl diphosphate, dimethylallyl diphosphate; Sus scrofa [Ishii 1983]
- (2E,6E)-farnesyl diphosphate + 7 isopentenyl diphosphate -> 7 diphosphate + all-trans-decaprenyl diphosphate; Gluconobacter oxydans, Sus scrofa [Okada 1998, Ishii 1983]
- (2E,6E)-farnesyl diphosphate + 7 isopentenyl diphosphate -> 7 diphosphate + all-trans-decaprenyl diphosphate (a major intermediate product (GGPP) is produced during the consecutive condensation reaction starting from FPP and IPP, leading to the formation of the final product (DPP) by adding six more IPPs. The two-major step catalytic mechanism might be a biochemical feature of insect DPPSs); Aphis gossypii [Zhang 2013]
- (2E,6E)-farnesyl diphosphate + 7 isopentenyl diphosphate -> 7 diphosphate + all-trans-decaprenyl diphosphate (best substrate; product: high product specificity for decaprenyl synthesis); Cereibacter sphaeroides [Zahiri 2006]
- (2E,6E)-farnesyl diphosphate + 7 isopentenyl diphosphate -> 7 diphosphate + all-trans-decaprenyl diphosphate (compared with other priming substrates examined (geranyl diphosphate, geranylgeranyl diphosphate), farnesyl diphosphate results in the highest values for the reaction rate and kcat/KM. Dimethylallyl diphosphate is not a suitable substrate; product: decaprenyl diphosphate is the major product, other prenyl diphosphates comprise only minor components); Cereibacter sphaeroides [Zahiri 2006]
- (2E,6E)-farnesyl diphosphate + 7 isopentenyl diphosphate -> 7 diphosphate + all-trans-decaprenyl diphosphate (product: high product specificity for decaprenyl synthesis); Gluconobacter oxydans [Okada 1998]
- (2E,6E)-farnesyl diphosphate + 7 isopentenyl diphosphate -> 7 diphosphate + all-trans-decaprenyl diphosphate (product: plus minor amounts of undecaprenyl diphosphate); Paracoccus denitrificans [Ishii 1985]
- (2E,6E)-farnesyl diphosphate + 7 isopentenyl diphosphate -> 7 diphosphate + decaprenyl diphosphate; Mycobacterium tuberculosis [Kaur 2004]
- (2E,6E)-farnesyl diphosphate + 7 isopentenyl diphosphate -> 7 diphosphate + decaprenyl diphosphate (product: plus solanesyl diphosphate); Solanum lycopersicum [Jones 2013]
- (2E,6E,10E)-geranylgeranyl diphosphate + isopentenyl diphosphate -> diphosphate + ?; Cereibacter sphaeroides, Gluconobacter oxydans [Zahiri 2006, Okada 1998]
- (2E,6E,10E)-geranylgeranyl diphosphate + isopentenyl diphosphate -> diphosphate + ? (product: main products are decaprenyl diphosphate and solanesyl diphosphate); Solanum lycopersicum [Jones 2013]
- (2E,6E,10E)-geranylgeranyl diphosphate + isopentenyl diphosphate -> diphosphate + octaprenyl diphosphate (product: plus, in decreasing order, nonaprenyl diphosphate, decaprenyl diphosphate, and heptaprenyl diphosphate); Mycobacterium tuberculosis [Kaur 2004]
- (2E,6Z)-farnesyl diphosphate + isopentenyl diphosphate -> diphosphate + decaprenyl diphosphate (highest catalytic efficiency; product: plus smaller amounts of intermediiates with shorter chain length); Mycobacterium tuberculosis [Kaur 2004]
- all-E-geranylgeranyl diphosphate + isopentenyl diphosphate -> diphosphate + all-trans-decaprenyl diphosphate (74% of the activity with (2E,6E)-farnesyl diphosphate; product: plus minor amounts of undecaprenyl diphosphate); Paracoccus denitrificans [Ishii 1985]
- dimethyl allyl diphosphate + isopentenyl diphosphate -> diphosphate + ?; Cereibacter sphaeroides [Zahiri 2006]
- geranyl diphosphate + 6 isopentenyl diphosphate -> diphosphate + all-trans-decaprenyl diphosphate (95% of the activity with E,E-farnesyl diphosphate; product: the relative amount of C50 and C55 products, i.e. decaprenyl diphosphate and undecaprenyl diphosphate, changes depending on the concentration of Mg2+. The ratio of the C50 and C55 product formed at 1 mM Mg2+ is 23:1); Paracoccus denitrificans [Ishii 1985]
- geranyl diphosphate + 8 isopentenyl diphosphate -> 8 diphosphate + all-trans-decaprenyl diphosphate; Gluconobacter oxydans [Okada 1998]
- geranyl diphosphate + 8 isopentenyl diphosphate -> 8 diphosphate + all-trans-decaprenyl diphosphate (product: decaprenyl diphosphate is the major product, other prenyl diphosphates comprise only minor components); Cereibacter sphaeroides [Zahiri 2006]
- geranyl diphosphate + isopentenyl diphosphate -> diphosphate + ?; Cereibacter sphaeroides, Gluconobacter oxydans [Zahiri 2006, Okada 1998]
- geranyl diphosphate + isopentenyl diphosphate -> diphosphate + ? (product: main products are decaprenyl diphosphate and solanesyl diphosphate); Solanum lycopersicum [Jones 2013]
- geranyl diphosphate + isopentenyl diphosphate -> diphosphate + all-trans-decaprenyl diphosphate; Sus scrofa [Ishii 1983]
- geranyl diphosphate + isopentenyl diphosphate -> diphosphate + decaprenyl diphosphate (product: plus some farnesyl diphosphate); Mycobacterium tuberculosis [Kaur 2004]
- geranylgeranyl diphosphate + 6 isopentenyl diphosphate -> 6 diphosphate + all-trans-decaprenyl diphosphate; Gluconobacter oxydans [Okada 1998]
- geranylgeranyl diphosphate + 6 isopentenyl diphosphate -> 6 diphosphate + all-trans-decaprenyl diphosphate (product: decaprenyl diphosphate is the major product, other prenyl diphosphates comprise only minor components); Cereibacter sphaeroides [Zahiri 2006]
- neryl diphosphate + isopentenyl diphosphate -> diphosphate + nonaprenyl diphosphate (product: plus some farnesyl diphosphate); Mycobacterium tuberculosis [Kaur 2004]

Metals and ions:
- absolute requirement for divalent kations; Mycobacterium tuberculosis [Kaur 2004]
- no stimulation by K+, NH4+, Na+; Gluconobacter oxydans [Okada 1998]
- not stimulated by monovalent cations such as NH4+, Na+ and K+; Gluconobacter oxydans [Okada 1998]
- Ca2+ (in presence, structural changes are observed in the CD spectra within a conserved peptide of residues A113 to D125); Agrobacterium tumefaciens [Choe 2009]
- Ca2+ (much less effective than Mg2+); Mycobacterium tuberculosis [Kaur 2004]
- K+ (50% increase in activity in presence of KCl); Cereibacter sphaeroides [Zahiri 2006]
- K+ (activation); Paracoccus denitrificans [Ishii 1985]
- KCl (removal of KCl from the reaction mixture results in a decrease of activity); Cereibacter sphaeroides [Zahiri 2006]
- Mg2+ (10 mM, required for full activity); Gluconobacter oxydans [Okada 1998]
- Mg2+ (absolutely required for activity, maximum activity at 5 mM); Cereibacter sphaeroides [Zahiri 2006]
- Mg2+ (and Mn2+, effective in stimulating the activity); Solanum lycopersicum [Jones 2013]
- Mg2+ (in presence, structural changes are observed in the CD spectra within a conserved peptide of residues A113 to D125); Agrobacterium tumefaciens [Choe 2009]
- Mg2+ (maximum activity at 1 mM); Mycobacterium tuberculosis [Kaur 2004]
- Mg2+ (no activity below 5 mM. 10 mM required for full activity); Gluconobacter oxydans [Okada 1998]
- Mg2+ (required); Aphis gossypii [Zhang 2013]
- Mg2+ (required. The relative amount of C50 and C55 products, i.e. decaprenyl diphosphate and undecaprenyl diphosphate, changes depending on the concentration of Mg2+. The ratio of the C50 and C55 product formed at 1 mM Mg2+ is 23 : 1); Paracoccus denitrificans [Ishii 1985]
- MgCl2 (essential for activity, highest enzyme activity with 5 mM MgCl2); Cereibacter sphaeroides [Zahiri 2006]
- Mn2+ (and Mn2+, effective in stimulating the activity); Solanum lycopersicum [Jones 2013]
- Mn2+ (maximum activity at 0.1 mM, about 35% of the activity with Mg2+); Mycobacterium tuberculosis [Kaur 2004]
- Zn2+ (in presence, structural changes are observed in the CD spectra within a conserved peptide of residues A113 to D125); Agrobacterium tumefaciens [Choe 2009]
- Zn2+ (much less effective than Mg2+); Mycobacterium tuberculosis [Kaur 2004]

Activators (+):
- no stimulation by K+, NH4+, Na+; Gluconobacter oxydans [Okada 1998]
- stimulation by detergent; Mycobacterium tuberculosis [Kaur 2004]
- dithiothreitol; Mycobacterium tuberculosis [Kaur 2004]
- NH4+ (activation); Paracoccus denitrificans [Ishii 1985]
- Triton X-100 (0.05% significantly activates, detergent is required); Gluconobacter oxydans [Okada 1998]
- Triton X-100 (activates, 0.3% provides maximum activity); Cereibacter sphaeroides [Zahiri 2006]
- Triton X-100 (hardly any activity in absence of detergent. 0.05% required for full activity); Gluconobacter oxydans [Okada 1998]
- Triton X-100 (maximum activity at 0.1%); Mycobacterium tuberculosis [Kaur 2004]
- Triton X-100 (the addition of Triton X-100, even at the lowest tested concentration of 0.05%, results in a significant increase in enzyme activity. Triton X-100 at 0.3% provides the maximumactivity); Cereibacter sphaeroides [Zahiri 2006]
- Tween 20 (0.2% significantly activates, detergent is required); Gluconobacter oxydans [Okada 1998]
- Tween 20 (hardly any activity in absence of detergent. 0.2% required for full activity); Gluconobacter oxydans [Okada 1998]

KM:
- 0.00006 mM for (2E,6E)-farnesyl diphosphate (pH 7.3, 37°C); Paracoccus denitrificans [Ishii 1985]
- 0.00007 mM for (2E,6E,10E)-geranylgeranyl diphosphate (mutant A197V, pH 7.5, 37°C); Gluconobacter oxydans [Okada 1998]
- 0.00007 mM for geranylgeranyl diphosphate (pH 7.5, 37°C, mutant enzyme A197V); Gluconobacter oxydans [Okada 1998]
- 0.00009 mM for (2E,6E,10E)-geranylgeranyl diphosphate (mutant A70V, pH 7.5, 37°C); Gluconobacter oxydans [Okada 1998]
- 0.00009 mM for geranylgeranyl diphosphate (pH 7.5, 37°C, mutant enzyme A70V); Gluconobacter oxydans [Okada 1998]
- 0.00013 mM for (2E,6E,10E)-geranylgeranyl diphosphate (mutant C63F, pH 7.5, 37°C); Gluconobacter oxydans [Okada 1998]
- 0.00013 mM for geranylgeranyl diphosphate (pH 7.5, 37°C, mutant enzyme G63F); Gluconobacter oxydans [Okada 1998]
- 0.00014 mM for (2E,6E)-farnesyl diphosphate (mutant A197V, pH 7.5, 37°C); Gluconobacter oxydans [Okada 1998]
- 0.00014 mM for (2E,6E)-farnesyl diphosphate (pH 7.5, 37°C, mutant enzyme A197V); Gluconobacter oxydans [Okada 1998]
- 0.00016 mM for (2E,6E)-farnesyl diphosphate (mutant C63F, pH 7.5, 37°C); Gluconobacter oxydans [Okada 1998]
- 0.00016 mM for (2E,6E)-farnesyl diphosphate (pH 7.5, 37°C, mutant enzyme G63F); Gluconobacter oxydans [Okada 1998]
- 0.00024 mM for (2E,6E,10E)-geranylgeranyl diphosphate (mutant F190W, pH 7.5, 37°C); Gluconobacter oxydans [Okada 1998]
- 0.00024 mM for geranylgeranyl diphosphate (pH 7.5, 37°C, mutant enzyme F190W); Gluconobacter oxydans [Okada 1998]
- 0.00032 mM for (2E,6E,10E)-geranylgeranyl diphosphate (wild-type, pH 7.5, 37°C); Gluconobacter oxydans [Okada 1998]
- 0.00032 mM for geranylgeranyl diphosphate (pH 7.5, 37°C); Gluconobacter oxydans [Okada 1998]
- 0.00033 mM for (2E,6E)-farnesyl diphosphate (mutant F190W, pH 7.5, 37°C); Gluconobacter oxydans [Okada 1998]
- 0.00033 mM for (2E,6E)-farnesyl diphosphate (pH 7.5, 37°C, mutant enzyme F190W); Gluconobacter oxydans [Okada 1998]
- 0.00036 mM for (2E,6E,10E)-geranylgeranyl diphosphate (mutant F190A, pH 7.5, 37°C); Gluconobacter oxydans [Okada 1998]
- 0.00036 mM for geranylgeranyl diphosphate (pH 7.5, 37°C, mutant enzyme F190A); Gluconobacter oxydans [Okada 1998]
- 0.00038 mM for (2E,6E)-farnesyl diphosphate (mutant F190A, pH 7.5, 37°C); Gluconobacter oxydans [Okada 1998]
- 0.00038 mM for (2E,6E)-farnesyl diphosphate (pH 7.5, 37°C, mutant enzyme F190A); Gluconobacter oxydans [Okada 1998]
- 0.0005 mM for (2E,6E)-farnesyl diphosphate (pH 7.5, 37°C, wild-type enzyme); Gluconobacter oxydans [Okada 1998]
- 0.0005 mM for (2E,6E)-farnesyl diphosphate (wild-type, pH 7.5, 37°C); Gluconobacter oxydans [Okada 1998]
- 0.00063 mM for (2E,6E)-farnesyl diphosphate (mutant C63A, pH 7.5, 37°C); Gluconobacter oxydans [Okada 1998]
- 0.00063 mM for (2E,6E)-farnesyl diphosphate (pH 7.5, 37°C, mutant enzyme G63A); Gluconobacter oxydans [Okada 1998]
- 0.0007 mM for (2E,6E)-farnesyl diphosphate (mutant A70V, pH 7.5, 37°C); Gluconobacter oxydans [Okada 1998]
- 0.0007 mM for (2E,6E)-farnesyl diphosphate (pH 7.5, 37°C, mutant enzyme A70V); Gluconobacter oxydans [Okada 1998]
- 0.00072 mM for (2E,6E,10E)-geranylgeranyl diphosphate (mutant C63A, pH 7.5, 37°C); Gluconobacter oxydans [Okada 1998]
- 0.00072 mM for geranylgeranyl diphosphate (pH 7.5, 37°C, mutant enzyme G63A); Gluconobacter oxydans [Okada 1998]
- 0.0015 mM for (2E,6E)-farnesyl diphosphate (mutant A70G, pH 7.5, 37°C); Gluconobacter oxydans [Okada 1998]
- 0.0015 mM for (2E,6E)-farnesyl diphosphate (pH 7.5, 37°C, mutant enzyme A70G); Gluconobacter oxydans [Okada 1998]
- 0.0024 mM for (2E,6E,10E)-geranylgeranyl diphosphate (mutant A70G, pH 7.5, 37°C); Gluconobacter oxydans [Okada 1998]
- 0.0024 mM for geranylgeranyl diphosphate (pH 7.5, 37°C, mutant enzyme A70G); Gluconobacter oxydans [Okada 1998]
- 0.00275 mM for (2E,6E)-farnesyl diphosphate (mutant N193A, pH 7.5, 37°C); Gluconobacter oxydans [Okada 1998]
- 0.00275 mM for (2E,6E)-farnesyl diphosphate (pH 7.5, 37°C, mutant enzyme N193A); Gluconobacter oxydans [Okada 1998]
- 0.0029 mM for all-E-geranylgeranyl diphosphate (pH 7.3, 37°C); Paracoccus denitrificans [Ishii 1985]
- 0.00375 mM for (2E,6E,10E)-geranylgeranyl diphosphate (mutant N193A, pH 7.5, 37°C); Gluconobacter oxydans [Okada 1998]
- 0.00375 mM for geranylgeranyl diphosphate (pH 7.5, 37°C, mutant enzyme N193A); Gluconobacter oxydans [Okada 1998]
- 0.00418 mM for (2E,6E,10E)-geranylgeranyl diphosphate (pH 7.5, 30°C); Solanum lycopersicum [Jones 2013]
- 0.005 mM for geranyl diphosphate (pH 7.3, 37°C); Paracoccus denitrificans [Ishii 1985]
- 0.007 mM for geranyl diphosphate (pH 7.5, 37°C); Gluconobacter oxydans [Okada 1998]
- 0.007 mM for geranyl diphosphate (wild-type, pH 7.5, 37°C); Gluconobacter oxydans [Okada 1998]
- 0.00863 mM for (2E,6E)-farnesyl diphosphate (pH 7.5, 30°C); Solanum lycopersicum [Jones 2013]
- 0.0115 mM for (2E,6E,10E)-geranylgeranyl diphosphate (pH 7.5, 37°C); Cereibacter sphaeroides [Zahiri 2006]
- 0.0115 mM for geranyl geranyl diphosphate (pH 7.5, 37°C); Cereibacter sphaeroides [Zahiri 2006]
- 0.0131 mM for (2E,6E)-farnesyl diphosphate (pH 7.5, 37°C); Cereibacter sphaeroides [Zahiri 2006]
- 0.0138 mM for isopentenyl diphosphate (pH 7.5, 37°C); Cereibacter sphaeroides [Zahiri 2006]
- 0.0185 mM for geranyl diphosphate (pH 7.5, 37°C); Cereibacter sphaeroides [Zahiri 2006]
- 0.029 mM for neryl diphosphate (pH 7.9, 37°C); Mycobacterium tuberculosis [Kaur 2004]
- 0.04 mM for (2E,6E,10E)-geranylgeranyl diphosphate (pH 7.9, 37°C); Mycobacterium tuberculosis [Kaur 2004]
- 0.084 mM for (2E,6E)-farnesyl diphosphate (pH 7.9, 37°C); Mycobacterium tuberculosis [Kaur 2004]
- 0.089 mM for isopentenyl diphosphate (pH 7.9, 37°C); Mycobacterium tuberculosis [Kaur 2004]
- 0.29 mM for (2E,6Z)-farnesyl diphosphate (pH 7.9, 37°C); Mycobacterium tuberculosis [Kaur 2004]
- 0.49 mM for geranyl diphosphate (pH 7.9, 37°C); Mycobacterium tuberculosis [Kaur 2004]

kcat:
- 0.03 s-1 for (2E,6E,10E)-geranylgeranyl diphosphate (pH 7.9, 37°C); Mycobacterium tuberculosis [Kaur 2004]
- 0.052 s-1 for neryl diphosphate (pH 7.9, 37°C); Mycobacterium tuberculosis [Kaur 2004]
- 0.058 s-1 for (2E,6E,10E)-geranylgeranyl diphosphate (pH 7.5, 37°C); Cereibacter sphaeroides [Zahiri 2006]
- 0.06 s-1 for geranyl diphosphate (pH 7.9, 37°C); Mycobacterium tuberculosis [Kaur 2004]
- 0.06 s-1 for geranyl geranyl diphosphate (pH 7.5, 37°C); Cereibacter sphaeroides [Zahiri 2006]
- 0.067 s-1 for geranyl diphosphate (pH 7.5, 37°C); Cereibacter sphaeroides [Zahiri 2006]
- 0.072 s-1 for (2E,6E)-farnesyl diphosphate (pH 7.9, 37°C); Mycobacterium tuberculosis [Kaur 2004]
- 0.08 s-1 for isopentenyl diphosphate (pH 7.9, 37°C); Mycobacterium tuberculosis [Kaur 2004]
- 0.14 s-1 for isopentenyl diphosphate (pH 7.5, 37°C); Cereibacter sphaeroides [Zahiri 2006]
- 0.143 s-1 for isopentenyl diphosphate (pH 7.5, 37°C); Cereibacter sphaeroides [Zahiri 2006]
- 0.147 s-1 for (2E,6E)-farnesyl diphosphate (pH 7.5, 37°C); Cereibacter sphaeroides [Zahiri 2006]
- 11.5 s-1 for (2E,6Z)-farnesyl diphosphate (pH 7.9, 37°C); Mycobacterium tuberculosis [Kaur 2004]

kcat/KM:
- 0.122 mM-1 s-1 for geranyl diphosphate (pH 7.9, 37°C); Mycobacterium tuberculosis [Kaur 2004]
- 0.75 mM-1 s-1 for (2E,6E,10E)-geranylgeranyl diphosphate (pH 7.9, 37°C); Mycobacterium tuberculosis [Kaur 2004]
- 0.86 mM-1 s-1 for (2E,6E)-farnesyl diphosphate (pH 7.9, 37°C); Mycobacterium tuberculosis [Kaur 2004]
- 0.89 mM-1 s-1 for isopentenyl diphosphate (pH 7.9, 37°C); Mycobacterium tuberculosis [Kaur 2004]
- 1.79 mM-1 s-1 for neryl diphosphate (pH 7.9, 37°C); Mycobacterium tuberculosis [Kaur 2004]
- 10.36 mM-1 s-1 for isopentenyl diphosphate (pH 7.5, 37°C); Cereibacter sphaeroides [Zahiri 2006]
- 10.77 mM-1 s-1 for isopentenyl diphosphate (pH 7.5, 37°C); Cereibacter sphaeroides [Zahiri 2006]
- 11.2 mM-1 s-1 for (2E,6E)-farnesyl diphosphate (pH 7.5, 37°C); Cereibacter sphaeroides [Zahiri 2006]
- 11.22 mM-1 s-1 for (2E,6E)-farnesyl diphosphate (pH 7.5, 37°C); Cereibacter sphaeroides [Zahiri 2006]
- 3.62 mM-1 s-1 for geranyl diphosphate (pH 7.5, 37°C); Cereibacter sphaeroides [Zahiri 2006]
- 39.65 mM-1 s-1 for (2E,6Z)-farnesyl diphosphate (pH 7.9, 37°C); Mycobacterium tuberculosis [Kaur 2004]
- 5.04 mM-1 s-1 for (2E,6E,10E)-geranylgeranyl diphosphate (pH 7.5, 37°C); Cereibacter sphaeroides [Zahiri 2006]
- 5.2 mM-1 s-1 for geranyl geranyl diphosphate (pH 7.5, 37°C); Cereibacter sphaeroides [Zahiri 2006]

Function:
- evolution (the enzyme contains six conserved motifs (from I to V), i.e., motif I (GKxxR), motif II (DDxxD(x)4RRG), motif III (GExxQ), motif IV (Y(x)6KT), motif V (FQLxDDxxD) and motif VI (K(x)4DxxxGxxTxPxL), occurring in all DPPS-1s examined, including insect, vertebrate, yeast and plant DPPS-1s, and bacterial DPPSs); Aphis gossypii [Zhang 2013]
- malfunction (construction of an Schizosaccharomyces pombe dps-deficient strain. This disruptant is not able to synthesize ubiquinone and has no detectable decaprenyl diphosphate synthase activity. The Sschizosaccharomyces pombe dps-deficient strain could not grow on either rich medium supplemented with glycerol or on minimal medium supplemented with glucose. The dps-deficient strain requires cysteine or glutathione for full growth on the minimal medium. In addition, the dps-deficient strain is more sensitive to H2O2 and Cu2+ than the wild type); Schizosaccharomyces pombe [Suzuki 1997]
- malfunction (pathogenic mutations in PDSS2 (PDSS2 encodes the second subunit of decaprenyl diphosphate synthase) causing primary CoQ10 deficiency in an infant with fatal Leigh syndrome and nephrotic syndrome); Homo sapiens [Lopez 2006]
- malfunction (the deletion mutant of dlp1 lacks the enzymatic activity of decaprenyl diphosphate synthase, does not produce ubiquinone-10 and has the typical ubiquinone-deficient Schizosaccharomyces pombe phenotypes, namely hypersensitivity to hydrogen peroxide, the need for antioxidants for growth on minimal medium and an elevated production of H2S. Both the dps1 and dlp1 mutants can generate ubiquinone when they are transformed with a bacterial decaprenyl diphosphate synthase, which functions in its host as a homodimer); Schizosaccharomyces pombe [Saiki 2003]
- physiological function (an dps1 disruptant strain is not able to synthesize ubiquinone and has no detectable decaprenyl diphosphate synthase activity. The dps-deficient strain cannot grow on either rich medium supplemented with glycerol or on minimal medium supplemented with glucose. The dps-deficient strain requires cysteine or glutathione for full growth on the minimal medium. The dps-deficient strain is more sensitive to H2O2 and Cu2+ than the wild type); Schizosaccharomyces pombe [Suzuki 1997]
- physiological function (both genes DPS1 and DLP1 are required for decaprenyl diphosphate synthase activity. The deletion mutant of dlp1 lacks the enzymatic activity of decaprenyl diphosphate synthase, does not produce ubiquinone-10 and has the typical ubiquinone-deficient Schizosaccharomyces pombe phenotypes, namely hypersensitivity to hydrogen peroxide, the need for antioxidants for growth on minimal medium and an elevated production of H2S. Both the dps1 and dlp1 mutants can generate ubiquinone when they are transformed with a bacterial decaprenyl diphosphate synthase, which functions in its host as a homodimer); Schizosaccharomyces pombe [Saiki 2003]
- physiological function (the enzyme catalyzes the consecutive condensation of isopentenyl diphosphate with allylic diphosphates to produce decaprenyl diphosphate, which is used for the side chain of ubiquinone Q10); Gluconobacter oxydans [Okada 1998]
- physiological function (the insect long-chain prenyl diphosphate synthase is responsible for the biosynthesis of the side-chain of ubiquinone-10, UQ-10, in Aphis gossypii); Aphis gossypii [Zhang 2013]

Expression:
- up-regulated (the recombinant enzyme is expressed with various concentrations of IPTG at various temperatures. A significant level of expression is observed when the enzyme is induced at 20°C with 0.25 mM isopropyl-beta-D-thiogalactopyranoside); Agrobacterium tumefaciens [Lee 2004]

Localisation:
- Gluconobacter oxydans decaprenyl diphosphate synthase is predominantly produced in the leaves and seeds of transgenic rice; Gluconobacter oxydans [Takahashi 2006]
- mitochondrion; Sus scrofa [Ishii 1983]

Source tissue:
- liver; Sus scrofa [Ishii 1983]

Variants:
- nineteen mutants of decaprenyl diphosphate synthase are generated and their production of ubiquinones is compared to that of the wild type protein; Gluconobacter oxydans [Liu 2007]
- A197V (main products all-E-octaprenyl diphosphate and heptaprenyl diphosphate); Gluconobacter oxydans [Okada 1998]
- A197V (mainly heptaprenyl diphosphate is produced with smaller amounts of octaprenyl diphosphate and solanesyl diphosphate. Compared to wild-type enzyme the KM- and Vmax-values are altered); Gluconobacter oxydans [Okada 1998]
- A70G (a small amount of undecaprenyl diphosphate is produced with higher amounts of decaprenyl diphosphate. Compared to wild-type enzyme the KM- and Vmax-values are altered); Gluconobacter oxydans [Okada 1998]
- A70G (main product is decaprenyl diphosphate with small amounts of undecaprenyl diphosphate); Gluconobacter oxydans [Okada 1998]
- A70V (main product is all-E-heptaprenyl diphosphate); Gluconobacter oxydans [Okada 1998]
- A70V (mainly heptaprenyl diphosphate is produced with smaller amounts of octaprenyl diphosphate and solanesyl diphosphate. Compared to wild-type enzyme the KM- and Vmax-values are altered); Gluconobacter oxydans [Okada 1998]
- A70Y (complete loss of activity); Gluconobacter oxydans [Okada 1998]
- A70Y (mutation completely abolishes the decaprenyl diphosphate synthase function, indicating that Ala70 is important for enzyme activity and the determination of the chain-length properties of DdsA); Gluconobacter oxydans [Okada 1998]
- C63A (an even distribution in the amounts of the four products, heptaprenyl diphosphate, octaprenyl diphosphate, solanesyl diphosphate and decaprenyl diphosphate is observed. Compared to wild-type enzyme the KM- and Vmax-values are altered); Gluconobacter oxydans [Okada 1998]
- C63A (main products all-E-octaprenyl diphosphate and all-E-solanesyl diphosphate); Gluconobacter oxydans [Okada 1998]
- C63F (main products all-E-octaprenyl diphosphate and all-E-geranylfarnesyl diphosphate); Gluconobacter oxydans [Okada 1998]
- C63F (produces mostly geranylfarnesyl diphosphate and octaprenyl diphosphosphate. Compared to wild-type enzyme the KM- and Vmax-values are altered. Compared to wild-type enzyme the KM- and Vmax-values are altered); Gluconobacter oxydans [Okada 1998]
- D245E (significant decrease of activity); Agrobacterium tumefaciens [Lee 2004]
- D245G (complete loss of activity); Agrobacterium tumefaciens [Lee 2004]
- F190A (main product is all-E-heptaprenyl diphosphate); Gluconobacter oxydans [Okada 1998]
- F190A (mainly heptaprenyl diphosphate is produced with smaller amounts of octaprenyl diphosphate and solanesyl diphosphate. Compared to wild-type enzyme the KM- and Vmax-values are altered); Gluconobacter oxydans [Okada 1998]
- F190W (main product is all-E-heptaprenyl diphosphate); Gluconobacter oxydans [Okada 1998]
- F190W (mainly heptaprenyl diphosphate is produced with smaller amounts of octaprenyl diphosphate and solanesyl diphosphate. Compared to wild-type enzyme the KM- and Vmax-values are altered); Gluconobacter oxydans [Okada 1998]
- human DLP1 is not able to complement a Schizosaccharomyces dpl1 disruptant. Escherichia coli double transformants expressing human DPS1 and DLP1 produce coenzyme Q10, and an in vitro activity of decaprenyl diphosphate synthase can be verified. Expression in Escherichia coli of heterologous combinations, human DLP1 and mouse DPS1, generates both Q9 and Q10, indicating both components are involved in determining the ubiquinone side chain; Homo sapiens [Saiki 2005]
- human DPS1 is able to complement a Schizosaccharomyces dps1 disruptant. Escherichia coli transformants expressing human DPS1 produce only coenzyme Q8 of Escherichia coli origin, double transformants expressing human DPS1 and DLP1 produce Q10, and an in vitro activity of decaprenyl diphosphate synthase can be verified. Expression in Escherichia coli of heterologous combinations, human DPS1 and mouse DLP1, generates both Q9 and Q10, indicating both components are involved in determining the ubiquinone side chain; Homo sapiens [Saiki 2005]
- N193A (an even distribution in the amounts of the four products, heptaprenyl diphosphate, octaprenyl diphosphate, solanesyl diphosphate and decaprenyl diphosphate is observed. Compared to wild-type enzyme the KM- and Vmax-values are altered); Gluconobacter oxydans [Okada 1998]
- N193A (main product is decaprenyl diphosphate); Gluconobacter oxydans [Okada 1998]
- R321A (expression of Schizosaccharomyces pombe decaprenyl diphosphate synthase Dps1 or D-less polyprenyl diphosphate synthase Dlp1 recover the thermo-sensitive growth of an Escherichia coli ispB R321A mutant and restor IspB activity and production of coenzyme Q-8. IspB interacts with Dlp1 or Dps1, forming a high-molecular weight complex that stabilizes IspB, leading to full functionality); Schizosaccharomyces pombe [Cui 2010]
- recombinant Escherichia coli harboring the decaprenyl diphosphate synthase gene produces CoQ10 as well as CoQ8 and CoQ9. The recombinant Escherichia coli harboring only the decaprenyl diphosphate synthase gene produces 0.21 mg/l of CoQ10, whereas Escherichia coli coexpressing decaprenyl diphosphate synthase and 1-deoxy-D-xylulose 5-phosphate synthase produces 0.37 mg/l of CoQ10. The CoQ10 fraction is increased from 15.86% for only decaprenyl diphosphate synthase to 29.78% for coexpression of decaprenyl diphosphate synthase and 1-deoxy-D-xylulose 5-phosphate synthase; Agrobacterium tumefaciens [Seo 2007]

References:
[Saiki 2005] Saiki, R.; Nagata, A.; Kainou, T.; Matsuda, H.; Kawamukai, M. Characterization of solanesyl and decaprenyl diphosphate synthases in mice and humans (2005), FEBS J., 272, 5606-5622.
[Seo 2007] Seo, M.; Im, E.; Nam, J.; Kim, S. Increase of CoQ10 production level by the coexpression of decaprenyl diphosphate synthase and 1-deoxy-D-xylulose 5-phosphate synthase isolated from Rhizobium radiobacter ATCC 4718 in recombinant Escherichia coli (2007), J. Microbiol. Biotechnol., 17, 1045-1048.
[Lopez 2006] Lopez, L.C.; Schuelke, M.; Quinzii, C.M.; Kanki, T.; Rodenburg, R.J.; Naini, A.; Dimauro, S.; Hirano, M. Leigh syndrome with nephropathy and CoQ10 deficiency due to decaprenyl diphosphate synthase subunit 2 (PDSS2) mutations (2006), Am. J. Hum. Genet., 79, 1125-1129.
[Park 2005] Park, Y.C.; Kim, S.J.; Choi, J.H.; Lee, W.H.; Park, K.M.; Kawamukai, M.; Ryu, Y.W.; Seo, J.H. Batch and fed-batch production of coenzyme Q10 in recombinant Escherichia coli containing the decaprenyl diphosphate synthase gene from Gluconobacter suboxydans (2005), Appl. Microbiol. Biotechnol., 67, 192-196.
[Zahiri 2006] Zahiri, H.S.; Noghabi, K.A.; Shin, Y.C. Biochemical characterization of the decaprenyl diphosphate synthase of Rhodobacter sphaeroides for coenzyme Q10 production (2006), Appl. Microbiol. Biotechnol., 73, 796-806.
[Takahashi 2010] Takahashi, S.; Ohtani, T.; Satoh, H.; Nakamura, Y.; Kawamukai, M.; Kadowaki, K. Development of coenzyme Y10-enriched rice using sugary and shrunken mutants (2010), Biosci. Biotechnol. Biochem., 74, 182-184.
[Lee 2004] Lee, J.K.; Her, G.; Kim, S.Y.; Seo, J.H. Cloning and functional expression of the dps gene encoding decaprenyl diphosphate synthase from Agrobacterium tumefaciens (2004), Biotechnol. Prog., 20, 51-56.
[Liu 2006] Liu, X.; Wu, H.; Ye, J.; Yuan, Q.; Zhang, H. Cloning and characterization of the ddsA gene encoding decaprenyl diphosphate synthase from Rhodobacter capsulatus B10 (2006), Can. J. Microbiol., 52, 1141-1147.
[Okada 1998] Okada, K.; Kainou, T.; Tanaka, K.; Nakagawa, T.; Matsuda, H.; Kawamukai, M. Molecular cloning and mutational analysis of the ddsA gene encoding decaprenyl diphosphate synthase from Gluconobacter suboxydans (1998), Eur. J. Biochem., 255, 52-59.
[Saiki 2003] Saiki, R.; Nagata, A.; Uchida, N.; Kainou, T.; Matsuda, H.; Kawamukai, M. Fission yeast decaprenyl diphosphate synthase consists of Dps1 and the newly characterized Dlp1 protein in a novel heterotetrameric structure (2003), Eur. J. Biochem., 270, 4113-4121.
[Takahashi 2006] Takahashi, S.; Ogiyama, Y.; Kusano, H.; Shimada, H.; Kawamukai, M.; Kadowaki, K. Metabolic engineering of coenzyme Q by modification of isoprenoid side chain in plant (2006), FEBS Lett., 580, 955-959.
[Cui 2010] Cui, T.Z.; Kaino, T.; Kawamukai, M. A subunit of decaprenyl diphosphate synthase stabilizes octaprenyl diphosphate synthase in Escherichia coli by forming a high-molecular weight complex (2010), FEBS Lett., 584, 652-656.
[Kaur 2004] Kaur, D.; Brennan, P.J.; Crick, D.C. Decaprenyl diphosphate synthesis in Mycobacterium tuberculosis (2004), J. Bacteriol., 186, 7564-7570.
[Suzuki 1997] Suzuki, K.; Okada, K.; Kamiya, Y.; Zhu, X.F.; Nakagawa, T.; Kawamukai, M.; Matsuda, H. Analysis of the decaprenyl diphosphate synthase (dps) gene in fission yeast suggests a role of ubiquinone as an antioxidant (1997), J. Biochem., 121, 496-505.
[Choi 2009] Choi, J.-H.; Ryu, Y.-W.; Park, Y.-C.; Seo, J.-H. Synergistic effects of chromosomal ispB deletion and dxs overexpression on coenzyme Q10 production in recombinant Escherichia coli expressing Agrobacterium tumefaciens dps gene (2009), J. Biotechnol., 144, 64-69.
[Zhang 2007] Zhang, D.; Shrestha, B.; Li, Z.; Tan, T. Ubiquinone-10 production using Agrobacterium tumefaciens dps gene in Escherichia coli by coexpression system (2007), Mol. Biotechnol., 35, 1-14.
[Liu 2007] Liu, X.; Yuan, Q.; Zhang, H. Residues around the catalytic pocket of DdsA are important for isoprenoids chain elongation (2007), Protein Pept. Lett., 14, 27-32.
[Ishii 1983] Ishii, K.; Sagami, H.; Ogura, K. Decaprenyl pyrophosphate synthetase from mitochondria of pig liver (1983), Biochem. Biophys. Res. Commun., 116, 500-506.
[Takahashi 2003] Takahashi, S.; Nishino, T.; Koyama, T. Isolation and expression of Paracoccus denitrificans decaprenyl diphosphate synthase gene for production of ubiquinone-10 in Escherichia coli (2003), Biochem. Eng. J., 16, 183-190.
[Ishii 1985] Ishii, K.; Sagami, H.; Ogura, K. Decaprenyl pyrophosphate synthetase from Paracoccus denitrificans (1985), Biochim. Biophys. Acta, 835, 291-297.
[Choe 2009] Choe, H.H.; Hwang, H.; Kim, S.; Yoon, S.; Jo do, H.; Ryu, Y.; Kim, T.D. Identification and characterization of a novel oligomeric decaprenyl diphosphate synthase (2009), Protein Pept. Lett., 16, 1036-1040.
[Jones 2013] Jones, M.; Perez-Fons, L.; Robertson, F.; Bramley, P.; Fraser, P. Functional characterization of long-chain prenyl diphosphate synthases from tomato (2013), Biochem. J., 449, 729-740.
[Zhang 2013] Zhang, H.; Li, Z.X. In vitro and in vivo characterization of a novel insect decaprenyl diphosphate synthase: a two-major step catalytic mechanism is proposed (2013), Biochem. Biophys. Res. Commun., 442, 105-111.